Pathway figure: Structural Characterization of the Polar Lipids of Clostridium novyi NT. Further Evidence for a Novel Anaerobic Biosynthetic Pathway to Plasmalogens
Paper: Structural Characterization of the Polar Lipids of Clostridium novyi NT. Further Evidence for a Novel Anaerobic Biosynthetic Pathway to Plasmalogens. Ziqiang Guan, et al. Biochim Biophys Acta. ;1811(3):186-193. PMC3033967, F8
Candidate Homo sapiens genes, from OCR of the figure and alias matching: PSD, PSS, PGP, C1S

Caption: To simplify the figure, the formation of the minor lipids, alanyl-PG and lysyl-PG and their plasmalogens is not shown. For abbreviations, see legend for .
